Organism: Shewanella woodyi (strain ATCC 51908 / MS32)

Member: Fructose-1,6-bisphosphatase class 1, gene fbp (Swoo_3770), UniProt B1KEL4, EC 3.1.3.11
  beta-D-fructose 1,6-bisphosphate + H2O = beta-D-fructose 6-phosphate + phosphate [RHEA:11064]
  Cofactors: Mg(2+)
  Location: Cytoplasm
  Evidence for the pathway: by sequence model
Member: Phosphoenolpyruvate carboxykinase (ATP), gene pckA (Swoo_4740), UniProt B1KN33, EC 4.1.1.49
  oxaloacetate + ATP = phosphoenolpyruvate + ADP + CO2 [RHEA:18617]
  Cofactors: Mn(2+)
  Location: Cytoplasm
  Function: Involved in the gluconeogenesis. Catalyzes the conversion of oxaloacetate (OAA) to phosphoenolpyruvate (PEP) through direct phosphoryl transfer between the nucleoside triphosphate and OAA.
  Evidence for the pathway: by sequence model
Member: Glucose-6-phosphate isomerase, gene pgi (Swoo_1279), UniProt B1KIS3, EC 5.3.1.9
  alpha-D-glucose 6-phosphate = beta-D-fructose 6-phosphate [RHEA:11816]
  Location: Cytoplasm
  Function: Catalyzes the reversible isomerization of glucose-6-phosphate to fructose-6-phosphate.
  Evidence for the pathway: by sequence model
Member: Triosephosphate isomerase, gene tpiA (Swoo_3565), UniProt B1KRR4, EC 5.3.1.1
  D-glyceraldehyde 3-phosphate = dihydroxyacetone phosphate [RHEA:18585]
  Location: Cytoplasm
  Function: Involved in the gluconeogenesis. Catalyzes stereospecifically the conversion of dihydroxyacetone phosphate (DHAP) to D-glyceraldehyde-3-phosphate (G3P).
  Evidence for the pathway: by sequence model

Pathway: gluconeogenesis (carbohydrate biosynthesis) in Shewanella woodyi (strain ATCC 51908 / MS32).
